# ZCCHC10
Organism: Homo sapiens
Identifier: Q8TBK6
Protein name: Zinc finger CCHC domain-containing protein 10

Regulation collected from pathway and interaction resources:
Signalling regulators without a cited paper, each activates ZCCHC10: BMX [Wang]
Signalling regulators without a cited paper, each acts on ZCCHC10: TRIM24 [PhosphoPoint]
Binding partners, no direction known: CAVIN1 [HINT, HuRI, IntAct; PMID 33961781, 32296183]; DPPA2 [HPRD, SPIKE; PMID 16189514]; EEF1A1 [HPRD, SPIKE; PMID 16169070]; LUC7L2 [HPRD, SPIKE; PMID 16169070]; MCRS1 [HINT, HuRI, IntAct; PMID 33961781, 32296183]; PIN1 [HPRD, SPIKE; PMID 16169070, 16713569]; PRPF40A [HINT, IntAct; PMID 33961781, 22365833]; PSME3 [HPRD, HuRI, IntAct, SPIKE; PMID 16189514, 25416956, 32296183, 16713569]; SFMBT1 [HuRI, IntAct; PMID 25416956, 32296183]; STAC3 [HPRD, HuRI, IntAct, SPIKE; PMID 16189514, 25416956, 32296183]; THAP1 [HPRD, HuRI, IntAct, SPIKE; PMID 16189514, 25416956, 32296183, 16713569]; TP53 [HPRD, SPIKE; PMID 16169070, 16713569]

Intercellular roles and location: intracellular